Pathway figure: Endocannabinoids in Liver Disease
Paper: Endocannabinoids in Liver Disease. Joseph Tam, et al. Hepatology. ;53(1):346-355. PMC3073545, F2
Text mining of the figure suggests these Homo sapiens genes: TG, FAS, LPL

Caption: The major pathway is CB1 activation of lipoprotein lipase (LPL) in adipose tissue, resulting in increased fatty-acid (FA) release and transfer to liver (). Additional mechanisms mediated via hepatic CB1 receptors include increased de novo hepatic lipogenesis, decreased FA oxidation () and decreased secretion of TG-rich VLDL ().
